enabled by MSG5 Scer
GO-CAM causal activity model. Organism: Saccharomyces cerevisiae S288C.

Activities:
1. protein tyrosine/serine/threonine phosphatase activity, enabled by MSG5 [PMID 8306972]
   part of: negative regulation of cell integrity MAPK cascade (part of fungal-type cell wall organization or biogenesis) [PMID 11923319]

Gene products: MSG5